Recon 2: Triacylglycerol synthesis
Organism: Homo sapiens
13 reactions and 29 genes.

1. dihydroxyacetone phosphate acyltransferase (DHAPA), EC 2.3.1.42
   Dihydroxyacetone phosphate + R total Coenzyme A → Coenzyme A + acyl-dihydroxyacetone phosphate  (cytosol)
   Genes: GNPAT
   Evidence: PMID 9459311

2. dihydroxyacetone phosphate acyltransferase (DHAPAx), EC 2.3.1.42
   R total Coenzyme A + Dihydroxyacetone phosphate → Coenzyme A + acyl-dihydroxyacetone phosphate  (peroxisome)
   Genes: GNPAT
   Evidence: PMID 9459311

3. glycerol-3-phosphate acyltransferase (GPAM_hs), EC 2.3.1.15
   R total Coenzyme A + Glycerol 3-phosphate → Coenzyme A + lysophosphatidic acid  (cytosol)
   Genes: (GPAM) or (MBOAT2)

4. 1-acylglycerol-3-phosphate O-acyltransferase 1 (AGPAT1), EC 2.3.1.51
   R total 2 coenzyme A + lysophosphatidic acid → Coenzyme A + phosphatidate(2-)  (cytosol)
   Genes: (AGPAT2) or (GPAT4) or (AGPAT4) or (AGPAT3) or (AGPAT3) or (AGPAT5) or (AGPAT1) or (MBOAT2)
   Note: FULLR corresponds to acyl/R groups in texts. NJ

5. phosphatidic acid phosphatase (PPAP), EC 3.1.3.4
   Water + phosphatidate(2-) → hydrogenphosphate + diglyceride  (cytosol)
   Genes: (PLPP2) or (PLPP1) or (PLPP3) or (PLPP1)
   Note: carbonyl and extra H balanced in R group NJ

6. diacylglycerol acyltransferase (DGAT)
   R total 3 Coenzyme A + diglyceride → Coenzyme A + triglyceride  (cytosol)
   Genes: (DGAT1) or (DGAT2)
   Evidence: PMID 11481335
   Note: FULLR corresponds to acyl/R groups in texts. NJ

7. lipase (LPS), EC 3.1.1.3
   Water + triglyceride → proton + R total 3 position + diglyceride  (cytosol)
   Genes: (LPL) or (LIPC) or (CEL) or (PNPLA3)
   Evidence: PMID 1969408
   Note: carbonyl and extra H accounted for in R group NJ

8. lipase (LPS2), EC 3.1.1.3
   Water + diglyceride → proton + R total + monoacylglycerol 2  (cytosol)
   Genes: (LPL) or (CEL)
   Evidence: PMID 1969408
   Note: FULLR corresponds to acyl/R groups in texts. NJ

9. lipase (LPS3), EC 3.1.1.23
   Water + monoacylglycerol 2 → proton + R total 2 position + Glycerol  (cytosol)
   Genes: (MGLL) or (MGLL)
   Evidence: PMID 9495531

10. monoacylglycerol acyltransferase (MOGAT)
   R total Coenzyme A + monoacylglycerol 2 → Coenzyme A + diglyceride  (cytosol)
   Genes: (MOGAT1) or (MOGAT2)
   Note: FULLR corresponds to acyl/R groups in texts. NJ

11. glycerol-3-phosphate acyltransferase (GPAMm_hs), EC 2.3.1.15
   R total Coenzyme A + Glycerol 3-phosphate → Coenzyme A + lysophosphatidic acid  (mitochondrion)
   Genes: (GPAM) or (GPAT3) or (GPAT4) or (GPAT2)

12. phospholipase (LPS4e)
   Water + phosphatidylglycerol(1-) → proton + 1 acyl phosphoglycerol + R total 2 position  (extracellular space)
   Genes: PLA2G3
   Evidence: PMID 10713052
   Note: FULLR corresponds to acyl/R groups in texts. NJ

13. lipase (LPSe), EC 3.1.1.3
   Water + triglyceride → proton + diglyceride + R total 3 position  (extracellular space)
   Genes: (LIPC) or (LIPG) or (PNLIPRP1) or (LIPF) or (PNLIPRP2) or (PNLIP) or (LPL)
   Evidence: PMID 10318835, 1379598, 1783385, 2753032, 3304425
   Note: FULLR corresponds to acyl/R groups in texts. NJ